Regulon: TBF1 regulon
Species: Saccharomyces cerevisiae S288c
Database: YEASTRACT+
Systematic name: YPL128C
Product: Tbf1p
Targets: 507 genes: 506 with DNA binding evidence, 1 with expression evidence, 0 with both
Sign: positive means that the factor raises the gene's expression

ChIP-seq (direct evidence; Lavoie 2010, PMID 20231876). Strain S288c. Condition: YPD. Genes bound (3):
HAC1, YAP1, CLN3

ChIP (direct evidence; Bosio 2017, PMID 28158860). Strain BY4741. Condition: YPD. Genes bound (2):
ARX1, DBP7

RT-PCR - wt vs mutant promoter sequence (direct evidence; Bosio 2017, PMID 28158860). Strain BY4741. Condition: YPD. Genes positively regulated (2):
ARX1, DBP7

Chip-on-chip (direct evidence; Lavoie 2010, PMID 20231876). Strain S288c. Condition: YPD. Genes bound (502):
PAU8, HSL7, YBR134W, TBS1, APD1, ICS2, AMN1, DPB3, PAF1, PAU24, COS2, YCL068C, DCC1, BUD3, LDB16, ADP1, PGK1, SYP1, RPS14A, BUD31, HCM1, SED4, ATG15, CPR4, SSK22,
SOL2, TUP1, YCR085W, AAD3, YDL242W, YDL241W, BRE4, PTP1, SSB1, ACK1, MRPL11, RPL41A, MRX19, GLT1, UGA3, VCX1, PCL2, RRP42, TMA17, RPL31A, BRE1, YDR010C, SNQ2, ENA1, RSM10,
YDR042C, NRG1, RAD55, SED1, YDR102C, PDS1, CTH1, GIR2, CPR1, RPA14, PMP3, MTH1, CNL1, GGA1, RPL27B, TRS31, PAC11, PKH1, YDR491C, API2, SNA2, PAU10, YDR543C, YDR544C, YEL074W,
CAN1, NPR2, PRB1, SOM1, RML2, PAU2, PMP2, GTT3, PRE1, PRP22, ARB1, PHM8, CCA1, RPH1, YER189W, YFL064C, YFL063W, ACT1, YPT1, YFL032W, YFR018C, YFR035C, CDC26, OSW7, SAP155,
YFR057W, COS12, FZF1, HXK2, SAP4, SHE10, YGL218W, YGL217C, CHC1, POX1, TOS3, MPT5, YGL177W, RPL9A, RRT6, TIP20, LSG1, USE1, MF(ALPHA)2, YGL088W, RPL7A, MPS2, SDS23, OLE1, PDR1,
ERG4, ERV1, POP6, SPR3, ERG25, PEX4, CAF130, NAT2, PSD2, RNR4, TIM13, TDH3, PDX1, YGR210C, ZPR1, TOS2, PET54, SMI1, BNS1, CWC22, SCW4, PAU12, COS6, YRF1-3, YHL049C,
YHL042W, YHL041W, GPA1, TIM10, ERG11, NMD2, YHR078W, AHT1, HXT1, YHR095W, HXT5, YHR140W, RPL42B, SKG6, PEX28, MTC6, SPO12, LAM1, LIN1, FMO1, ROF1, EGD2, SCH9, SKN7, IMD2,
YHR217C, RPL16A, CSM2, FKH1, ASG1, RPI1, RHO3, RGI2, VHR1, YIL055C, YIL054W, RPR2, YAP5, FLO11, DAL3, MGA2, YIR042C, DAS1, RPA34, YAK1, MRS3, PAM16, GSM1, BBC1, TDH2,
MET3, NTA1, CPA2, YMR1, YJR114W, YJR115W, JHD2, YJR128W, EFM3, TRP3, UBA1, SNU114, EBP2, NNK1, DGR2, OAC1, KTI12, HAP4, APE1, YKL102C, YKL097C, RRP14, TEF4, YKL063C, MSN4,
FBA1, MPE1, PRI2, MMO1, PTM1, RGT1, SKA1, ATP7, PUT3, DBP7, RPC37, YKR041W, UTH1, TIF1, TRZ1, MTD1, TGL4, PXL1, SRP40, PTR2, GEX2, YLL066C, YLL065W, PUF3, YEH1,
PSR1, COX17, SSK1, NSE1, PAM18, POM34, PSR2, AAT2, ADE16, OSW2, SPT8, ERG3, MNL2, NYV1, GIS3, IOC2, SEN2, REA1, YLR108C, AHP1, YLR111W, ZRT2, ACE2, GID11, YLR149C-A,
RNH203, ATG26, MMR1, MSC3, CCC1, YLR225C, BUR2, RCK2, YEF3, YLR296W, YLR297W, ECM38, EXG1, ATG39, MRPL15, MID2, RPS25B, YLR349W, ORM2, YLR366W, RPS29A, STE23, BER1, ATG23, IMD3,
PDP3, YLR456W, PAU4, YLR462W, NTE1, HUG1, IMD4, SPC2, AMD1, YML034C-A, YML018C, PSP2, MIN4, SEC59, YMR013W-A, ARG80, MCM1, NDE1, TIF34, EAR1, HOT1, SSO2, RPL36A, YMR194C-A, ICY1,
CIK1, CLN1, CUS1, YHM2, ZRC1, ADG3, FAA4, RKR1, YMR290W-A, TDA1, LCB1, PRC1, YME2, ADH2, SCW10, FKS3, GLC8, ELP6, TGL3, PRE5, YMR315W, FET4, YMR320W, YMR326C, YNL338W,
YNL337W, PCL1, CAF40, MDG1, APC1, SUN4, AQR1, SSN8, PUB1, PBI2, TIM23, RCF2, LYS9, BRE5, ENB1, IMA2, SHR5, ZEO1, MAM3, GPD2, SPE2, GAL11, YOL035C, SMC5, DIS3,
TAT2, TLG2, ESC8, STI1, CIN5, YOR029W, DFG16, GLO4, YOR041C, NUP1, KTR1, PNO1, YOR146W, MDM32, PUP1, PET123, SER1, GSP2, ODC2, DSC3, ISU2, HER1, ENV9, SRL1, FSF1,
YTM1, YOR277C, HEM4, GNT1, PMT3, YOR325W, MYO2, SNC2, PDR10, ALA1, KRE5, TYE7, YOR345C, THI21, YPL257W, THI6, LEA1, GUP2, CUP9, TRE1, POC4, RPL33A, FRK1, MKK2, TBF1,
HHO1, NAN1, IDI1, HOS3, YPL062W, YPL025C, AIM45, HAL1, APL4, CSR2, YPR092W, ASR1, NOC4, ASN1, YPR148C, NCE102, SMX3, DPM1, GDB1, ARR3, YPR202W, AI1, AI2, BI2, COX3,
Q0297, ACS1, FLC2, CYC3, MYO4, FRT2, SSA1, EFB1, YAR075W, YBL109W, PAU9, PET112, NUP170, AAR2, YBL073W, FUI1, PRE7, URA7, MRPL16, RIB1, HEK2, YBL029C-A, YBL029W, SCO1, CHS2,
YBR053C, YRO2, AKL1, ORC2, SPT7, UBC4, RTT101, YER053C-A, YER188C-A, YGL006W-A, YGR146C-A, LSO2, YHL048C-A, YHR007C-A, YIR018C-A, DPI8, YLL066W-B, TAR1, GIP2, MIN3, CMC4, YNL277W-A, VMA9, KSH1, COA2,
YJL047C-A, YLR412C-A

GFP - wt vs TF mutant (indirect evidence; Yan 2015, PMID 26082499). Strain S288c. Condition: Vegetative growth. Genes negatively regulated (1):
PFK26
